The Sarcolamban (Sarcolamban) Family (TC 8.A.199)

Transporter Classification Database family. Class 8: Accessory Factors Involved in Transport; subclass 8.A: Auxiliary transport proteins. 4 transport systems.

8.A.199.1.1  Sarcolamban A of 28 aas and 1 TMS. See family description for functions.
Example: Sarcolamban A of Drosophila melanogaster
Protein: SclA (C0HJH4) - Sarcolamban A - Drosophila melanogaster (Fruit fly) - 1 TMS - Sarcoplasmic reticulum membrane / Single-pass membrane protein

8.A.199.1.2  Sarcolamban B of 29 aas and 1 TMSs. Inhibitor of the SERCA Ca2+-ATPase. See family description for functions.
Example: Sarcolamban B of Drosophila melanogaster
Protein: SclB (C0HJH3) - Sarcolamban B - Drosophila melanogaster (Fruit fly) - 1 TMS - Sarcoplasmic reticulum membrane / Single-pass membrane protein

8.A.199.1.3  Sarcolamban homolog of 28 aas and 1 TMS.
Example: SclA homolog of Drosophila immigrans
Protein: KAH8271688.1 - hypothetical protein KR044_001186 - Drosophila immigrans - 1 TMS

8.A.199.2.1  Uncharacterized protein of 53 aas and 1 TMS. It shows 21% identity with sarcolamban B.
Example: UP of Murimonas intestini
Protein: WP_187374288.1 - hypothetical protein - Murimonas intestini - 1 TMS